Microbe-Derived Antioxidants Reduce Lipopolysaccharide-Induced Inflammatory Responses by Activating the Nrf2 Pathway to Inhibit the ROS/NLRP3/IL-1B Signaling Pathway
Microbe-Derived Antioxidants Reduce Lipopolysaccharide-Induced Inflammatory Responses by Activating the Nrf2 Pathway to Inhibit the ROS/NLRP3/IL-1β Signaling Pathway. Cheng Shen, et al. Int J Mol Sci. 2022 Oct;23(20):12477. PMC9603940, F6

Proposed molecular mechanisms underlying the inhibitory effect of MA on the activation of macrophage induced by LPS. MA activates Nrf2 pathway to increase antioxidant genes and proteins, which in turn reduce inflammation and oxidative stress. The dashed lines are speculations based on previous research.

Possible Homo sapiens genes, matched automatically to the figure's text: SFN, IL1B, NLRP3
